Feruloyl-diketide-CoA (cpd17838) in ModelSEED biochemistry

formula C33H42N7O20P3S, charge -4; SMILES COc1cc(/C=C/C(=O)CC(=O)SCCNC(=O)CCNC(=O)[C@H](O)C(C)(C)COP(=O)([O-])OP(=O)([O-])OC[C@H]2O[C@@H](n3cnc4c(N)ncnc43)[C@H](O)[C@@H]2OP(=O)([O-])[O-])ccc1O; InChIKey KBVPPTKWCRMUEW-KEJNSVKLSA-J

Synonyms: Feruloylacetyl-CoA; feruloylacetyl-CoA

KEGG C17741; MetaCyc CPD-12180

Formed in:
- H+ + Malonyl-CoA + Feruloyl-CoA <=> CoA + CO2 + Feruloyl-diketide-CoA (rxn13998, EC 2.3.1.-)
Consumed in:
- H2O + Feruloyl-CoA + Feruloyl-diketide-CoA <=> 2 CoA + CO2 + Curcumin (rxn14065, EC 2.3.1.-, 2.3.1.217)
- H2O + 4-Coumaroyl-CoA + Feruloyl-diketide-CoA <=> 2 CoA + CO2 + Demethoxycurcumin (rxn14400, EC 2.3.1.-)
- H2O + Feruloyl-diketide-CoA => CoA + H+ + feruloyl diketide (rxn57183)